MNXR114006: reaction in the MetaNetX namespace

Reaction: 4-amino-2-methyl-5-(phosphooxymethyl)pyrimidine (MNXM1104391) = L-histidine (MNXM1107769) + pyridoxal 5'-phosphate (MNXM161)
Not balanced or not checked.

The same reaction in each source database:
- KEGG R10686: Pyridoxal phosphate + L-Histidine <=> 4-Amino-2-methyl-5-(phosphooxymethyl)pyrimidine
- ModelSEED rxn40428: Pyridoxal phosphate + L-Histidine = 4-Amino-5-phosphomethyl-2-methylpyrimidine
